Hexose metabolism in Aspergillus fumigatus (strain ATCC MYA-4609 / CBS 101355 / FGSC A1100 / Af293) (Neosartorya fumigata)

Class: Carbohydrate metabolism

Member: Hexokinase-1, gene hxkA, UniProt Q4U3Y2, EC 2.7.1.1
  a D-hexose + ATP => a D-hexose 6-phosphate + ADP + H(+) [RHEA:22740]
  D-fructose + ATP => D-fructose 6-phosphate + ADP + H(+) [RHEA:16125]
  D-glucose + ATP = D-glucose 6-phosphate + ADP + H(+) [RHEA:17825]
  Evidence for the pathway: by similarity
